Cell compartment view for network of lipid metabolic genes highlighting the role of SREBF1, THRSP, and ESRRA curated by ingenuity pathway analysis (IPA)
Regulation of lipid synthesis genes and milk fat production in human mammary epithelial cells during secretory activation. Mahmoud A. Mohammad, et al. Am J Physiol Endocrinol Metab. 2013 Sep 15;305(6):E700-E716. PMC3761196, F7

Cell compartment view for network of lipid metabolic genes highlighting the role of SREBF1, THRSP, and ESRRA curated by ingenuity pathway analysis (IPA). Green nodes indicate downregulated genes; red indicates upregulated genes, and numbers represent fold changes at 72 h vs. 6 h. Orange arrows indicate predicted activation, yellow indicate inconsistent findings with state of the downstream gene, and gray indicate that the relationship is not predicted. Activation of SREBF1 leads to increase in expression of the genes for lipases (LPL), HDL transporter (SCARB1), TCA cycle (IDH), de novo FA synthesis (ACACA&B, ACLY, FASN), FA activation (ACSS1&2, ACSL1&4), FA elongation (ELVOL6), FA desaturation (FADS2, SC5DL), TG synthesis (GPAM), whereas the remaining genes are primarily involved in sterol biosynthesis. Downstream of ESRRA activation is the induction of the transcription factor (PPARA), FA transporter (CD36), lipase (LPL), FA binding (FABP3), TCA (SDHB, ACO1), FA modification (ACOX1, ACADM, ACADVL), FA activation (ACSL1), and others for cholesterol synthesis (HMGCS1, HMGCR, DLAT). Activation of THRB upregulates transcription factor (STAT5B) and de novo FA synthesis regulator (THRSP) as well as FA synthesis (FASN), FA activation (ACSL1), FA oxidation (PHYH, EHHADH), protein phosphatase (PPP2CA), and sterol synthesis (HMGCR, IDI1).

Candidate Homo sapiens genes, from OCR of the figure and alias matching: LEP, FADS2, CD36, APOM, SCARB1, ACACB, SQLE, ACSS2, DHCR7, HSD17B1, NSDHL, FASN, ACACA, ACSL4, GPAM, PMVK, MVD, ELOVL6, HMGCS1, SDHB, IDH1, FABP3, ACSL1, ACLY, DLAT, ACADM, FDPS, IDI1, FDFT1, ACADVL, HMGCR, LPL, ACOX1, EHHADH, PPP2CA, PHYH, SREBF1, PPARG, ESRRA, THRB, PPARA, NR1H3, SREBF2
